MetaCyc pathway class: Tetrapyrrole Degradation

ModelSEED biochemistry holds 30 reactions in this class.

Broader classes: Cofactor, Prosthetic Group, Electron Carrier Degradation; Degradation/Utilization/Assimilation

Narrower classes: Chlorophyll a Degradation; Heme Degradation

Pathways whose reactions all fall in this class (10):
- chlorophyll a degradation I (7 reactions)
- chlorophyll a degradation II (6 reactions)
- chlorophyll a degradation III (3 reactions)
- heme degradation I (9 reactions)
- heme degradation II (1 reactions)
- heme degradation III (2 reactions)
- heme degradation IV (1 reactions)
- heme degradation V (3 reactions)
- heme degradation VI (2 reactions)
- heme degradation VII (2 reactions)